Cadmium Chloride (part 4 of 32)
Homo sapiens, Comparative Toxicogenomics Database, MeSH D019256

- [Cadmium Chloride results in increased abundance of Cadmium] which results in decreased expression of ADAMTS9 mRNA (PMID 29741670)
- [Cadmium Chloride results in increased abundance of Cadmium] which results in increased expression of ADAP1 mRNA (PMID 31738976)
- 2-bromopalmitate inhibits the reaction [[Cadmium Chloride results in increased abundance of Cadmium] which results in increased palmitoylation of ADCY6 protein] (PMID 38195004)
- [Cadmium Chloride results in increased abundance of Cadmium] which results in increased palmitoylation of ADCY6 protein (PMID 38195004)
- [Cadmium Chloride results in increased abundance of Cadmium] which results in increased expression of ADGRA3 mRNA (PMID 35301059)
- [Cadmium Chloride results in increased abundance of Cadmium] which results in increased expression of ADGRE5 mRNA (PMID 35301059)
- [Cadmium Chloride results in increased abundance of Cadmium] which results in increased expression of ADGRF1 mRNA (PMID 29741670)
- [Cadmium Chloride results in increased abundance of Cadmium] which results in increased expression of ADH1B mRNA (PMID 35301059)
- 2-bromopalmitate inhibits the reaction [[Cadmium Chloride results in increased abundance of Cadmium] which results in increased palmitoylation of ADH5 protein] (PMID 38195004)
- [Cadmium Chloride results in increased abundance of Cadmium] which results in increased palmitoylation of ADH5 protein (PMID 38195004)
- [Cadmium Chloride results in increased abundance of Cadmium] which results in increased expression of ADH6 mRNA (PMID 35301059)
- [Cadmium Chloride results in increased abundance of Cadmium] which results in increased expression of ADISSP mRNA (PMID 35301059)
- [Cadmium Chloride results in increased abundance of Cadmium] which results in increased expression of ADK mRNA (PMID 31738976)
- [Cadmium Chloride results in increased abundance of Cadmium] which results in decreased expression of ADM5 mRNA (PMID 35301059)
- [Cadmium Chloride results in increased abundance of Cadmium] which results in increased expression of ADSS2 mRNA (PMID 35301059)
- [Cadmium Chloride results in increased abundance of Cadmium] which results in decreased expression of AEBP1 mRNA (PMID 29741670)
- [Cadmium Chloride results in increased abundance of Cadmium] which results in decreased expression of AFF1 mRNA (PMID 35301059)
- [Cadmium Chloride results in increased abundance of Cadmium] which results in decreased expression of AFF2 mRNA (PMID 35301059)
- [Cadmium Chloride results in increased abundance of Cadmium] which results in increased expression of AFG2A mRNA (PMID 35301059)
- [Cadmium Chloride results in increased abundance of Cadmium] which results in decreased expression of AGAP5 mRNA (PMID 35301059)
- [Cadmium Chloride results in increased abundance of Cadmium] which results in increased expression of AGL mRNA (PMID 35301059)
- [Cadmium Chloride results in increased abundance of Cadmium] which results in increased expression of AGPAT2 mRNA (PMID 35301059)
- [Cadmium Chloride results in increased abundance of Cadmium] which results in increased expression of AGPAT5 mRNA (PMID 35301059)
- [Cadmium Chloride results in increased abundance of Cadmium] which results in increased expression of AGPS mRNA (PMID 35301059)
- [Cadmium Chloride results in increased abundance of Cadmium] which results in increased expression of AGRP mRNA (PMID 31738976)
- [Cadmium Chloride results in increased abundance of Cadmium] which results in decreased expression of AGT mRNA (PMID 36602393)
- Captopril inhibits the reaction [Cadmium Chloride results in increased expression of AGT protein] (PMID 35844137)
- [Cadmium Chloride results in increased abundance of Cadmium] which results in increased expression of AHCY protein (PMID 33040242)
- [Cadmium Chloride results in increased abundance of Cadmium] which results in decreased expression of AHDC1 mRNA (PMID 35301059)
- [Cadmium Chloride results in increased abundance of Cadmium] which results in increased expression of AHNAK mRNA (PMID 35301059)
- [Cadmium Chloride co-treated with Benzo(a)pyrene co-treated with lead acetate] results in increased activity of AHR protein (PMID 29502740)
- [Cadmium Chloride co-treated with Benzo(a)pyrene] results in increased activity of AHR protein (PMID 29502740)
- [sodium arsenite co-treated with Benzo(a)pyrene co-treated with Cadmium Chloride] results in increased activity of AHR protein (PMID 29502740)
- [Cadmium Chloride results in increased abundance of Cadmium] which results in increased expression of AHRR mRNA (PMID 35301059)
- [Cadmium Chloride results in increased abundance of Cadmium] which results in decreased expression of AIF1 mRNA (PMID 35301059)
- [Cadmium Chloride results in increased abundance of Cadmium] which results in increased expression of AIFM1 mRNA (PMID 35301059)
- [Cadmium Chloride results in increased abundance of Cadmium] which results in increased expression of AIFM2 mRNA (PMID 35301059)
- [Cadmium Chloride results in increased abundance of Cadmium] which results in decreased expression of AKAP12 mRNA (PMID 29741670)
- [Cadmium Chloride results in increased abundance of Cadmium] which results in decreased expression of AKAP4 mRNA (PMID 35301059)
- [Cadmium Chloride results in increased abundance of Cadmium] which results in increased expression of AKR1A1 mRNA (PMID 35301059)
- [Cadmium Chloride results in increased abundance of Cadmium] which results in increased expression of AKR1C1 mRNA (PMID 29741670, 31738976)
- [Cadmium Chloride results in increased abundance of Cadmium] which results in increased expression of AKR1C2 mRNA (PMID 29741670)
- [Cadmium Chloride results in increased abundance of Cadmium] which results in increased expression of AKR1C3 mRNA (PMID 29741670, 31738976, 35301059)
- [Cadmium Chloride results in increased abundance of Cadmium] which results in increased expression of AKR7A2 mRNA (PMID 35301059)
- 2-(4-morpholinyl)-8-phenyl-4H-1-benzopyran-4-one inhibits the reaction [[Cadmium Chloride results in increased abundance of Cadmium] which results in increased phosphorylation of AKT1 protein] (PMID 33075233)
- 2-(4-morpholinyl)-8-phenyl-4H-1-benzopyran-4-one inhibits the reaction [Cadmium Chloride results in increased cleavage of AKT1 protein] (PMID 25118938)
- 2-(4-morpholinyl)-8-phenyl-4H-1-benzopyran-4-one inhibits the reaction [Cadmium Chloride results in increased phosphorylation of AKT1 protein] (PMID 24057571)
- 2-(5-benzo(1,3)dioxol-5-yl-2-tert-butyl-3H-imidazol-4-yl)-6-methylpyridine hydrochloride inhibits the reaction [[Cadmium Chloride results in increased abundance of Cadmium] which results in increased phosphorylation of AKT1 protein] (PMID 30804470)
- 4-(5-benzo(1,3)dioxol-5-yl-4-pyridin-2-yl-1H-imidazol-2-yl)benzamide inhibits the reaction [[Cadmium Chloride results in increased abundance of Cadmium] which results in increased phosphorylation of AKT1 protein] (PMID 30804470)
- [Cadmium Chloride co-treated with TGFB1 protein] results in increased phosphorylation of AKT1 protein (PMID 28342888)
- [Cadmium Chloride results in increased abundance of Cadmium] inhibits the reaction [Palmitic Acid results in decreased phosphorylation of AKT1 protein] (PMID 39296152)
- [[Cadmium Chloride results in increased abundance of Cadmium] which co-treated with fenvalerate] results in increased phosphorylation of AKT1 protein (PMID 28949029)
- [Cadmium Chloride results in increased abundance of Cadmium] which results in decreased phosphorylation of AKT1 protein (PMID 30478740)
- [Cadmium Chloride results in increased abundance of Cadmium] which results in increased phosphorylation of AKT1 protein (PMID 30804470, 33075233)
- Cadmium Chloride results in increased phosphorylation of and results in increased activity of AKT1 protein (PMID 18021293)
- EGF protein promotes the reaction [Cadmium Chloride results in increased phosphorylation of AKT1 protein] (PMID 24057571)
- EIF3I protein affects the reaction [Cadmium Chloride results in decreased expression of AKT1 mRNA] (PMID 30090387)
- Fulvestrant inhibits the reaction [Cadmium Chloride results in increased phosphorylation of AKT1 protein] (PMID 17125913)
- GJA1 promotes the reaction [Cadmium Chloride results in decreased phosphorylation of AKT1 protein] (PMID 28651161)
- JAG1 mutant form inhibits the reaction [Cadmium Chloride results in increased phosphorylation of AKT1 protein] (PMID 25118938)
- JAG2 mutant form inhibits the reaction [Cadmium Chloride results in increased phosphorylation of AKT1 protein] (PMID 25118938)
- N-(4-methoxybenzyl)-N'-(5-nitro-1,3-thiazol-2-yl)urea inhibits the reaction [[Cadmium Chloride results in increased abundance of Cadmium] which results in decreased phosphorylation of AKT1 protein] (PMID 30478740)
- NOTCH1 mutant form inhibits the reaction [Cadmium Chloride results in increased phosphorylation of AKT1 protein] (PMID 25118938)
- NOTCH1 protein affects the reaction [Cadmium Chloride results in increased phosphorylation of AKT1 protein] (PMID 28302721)
- picropodophyllin inhibits the reaction [Cadmium Chloride results in increased cleavage of AKT1 protein] (PMID 25118938)
- PTEN inhibits the reaction [Cadmium Chloride results in increased phosphorylation of AKT1 protein] (PMID 21195169)
- RTKI cpd inhibits the reaction [Cadmium Chloride results in increased cleavage of AKT1 protein] (PMID 25118938)
- [Cadmium Chloride results in increased abundance of Cadmium] which results in decreased expression of AKT1S1 mRNA (PMID 35301059)
- 2-bromopalmitate inhibits the reaction [[Cadmium Chloride results in increased abundance of Cadmium] which results in increased palmitoylation of ALCAM protein] (PMID 38195004)
- [Cadmium Chloride results in increased abundance of Cadmium] which results in increased palmitoylation of ALCAM protein (PMID 38195004)
- Cadmium Chloride results in increased expression of and results in increased methylation of ALDH1A3 mRNA (PMID 33830842)
- [Cadmium Chloride results in increased abundance of Cadmium] which results in increased expression of ALDH3A2 mRNA (PMID 29741670, 35301059)
- [Cadmium Chloride results in increased abundance of Cadmium] which results in increased expression of ALDH9A1 mRNA (PMID 35301059)
- [Cadmium Chloride results in increased abundance of Cadmium] which results in decreased expression of ALG12 mRNA (PMID 35301059)
- [Cadmium Chloride results in increased abundance of Cadmium] which results in increased expression of ALG14 mRNA (PMID 35301059)
- [Cadmium Chloride results in increased abundance of Cadmium] which results in decreased expression of ALG3 mRNA (PMID 35301059)
- [Cadmium Chloride results in increased abundance of Cadmium] which results in increased expression of ALG5 mRNA (PMID 35301059)
- [Cadmium Chloride results in increased abundance of Cadmium] which results in increased expression of ALG6 mRNA (PMID 35301059)
- 2-(2-amino-3-methoxyphenyl)-4H-1-benzopyran-4-one inhibits the reaction [Cadmium Chloride results in decreased expression of ALPL mRNA] (PMID 22019892)
- [Cadmium Chloride results in increased abundance of Cadmium] which results in decreased expression of ALPL mRNA (PMID 32522577)
- [Cadmium Chloride results in increased abundance of Cadmium] which results in decreased expression of AMBP mRNA (PMID 36602393)
- [Cadmium Chloride results in increased abundance of Cadmium] which results in increased expression of AMD1 mRNA (PMID 35301059)
- [Cadmium Chloride results in increased abundance of Cadmium] which results in decreased expression of AMER3 mRNA (PMID 35301059)
- [Cadmium Chloride results in increased abundance of Cadmium] which results in increased expression of AMIGO2 mRNA (PMID 35301059)
- [Cadmium Chloride results in increased abundance of Cadmium] which results in increased expression of AMN mRNA (PMID 35301059)
- [Cadmium Chloride results in increased abundance of Cadmium] which results in decreased expression of AMOTL1 mRNA (PMID 35301059)
- [Cadmium Chloride results in increased abundance of Cadmium] which results in increased expression of AMOTL2 mRNA (PMID 35301059)
- [Cadmium Chloride results in increased abundance of Cadmium] which results in increased expression of AMY1A mRNA (PMID 35301059)
- [Cadmium Chloride results in increased abundance of Cadmium] which results in increased expression of ANAPC16 mRNA (PMID 35301059)
- [Cadmium Chloride results in increased abundance of Cadmium] which results in increased expression of ANAPC4 mRNA (PMID 35301059)
- Acetylcysteine inhibits the reaction [Cadmium Chloride results in decreased secretion of ANG protein] (PMID 26138014)
- [Cadmium Chloride results in increased abundance of Cadmium] which results in increased expression of ANK2 mRNA (PMID 35301059)
- [Cadmium Chloride results in increased abundance of Cadmium] which results in increased expression of ANKAR mRNA (PMID 35301059)
- 2-bromopalmitate inhibits the reaction [[Cadmium Chloride results in increased abundance of Cadmium] which results in increased palmitoylation of ANKFY1 protein] (PMID 38195004)
- [Cadmium Chloride results in increased abundance of Cadmium] which results in increased palmitoylation of ANKFY1 protein (PMID 38195004)
- [Cadmium Chloride results in increased abundance of Cadmium] which results in decreased expression of ANKH mRNA (PMID 35301059)
- [Cadmium Chloride results in increased abundance of Cadmium] which results in increased expression of ANKHD1 mRNA (PMID 35301059)
- [Cadmium Chloride results in increased abundance of Cadmium] which results in decreased expression of ANKRD13C-DT mRNA (PMID 35301059)
- [Cadmium Chloride results in increased abundance of Cadmium] which results in increased expression of ANKRD20A3P mRNA (PMID 35301059)
- [Cadmium Chloride results in increased abundance of Cadmium] which results in increased expression of ANKRD33B mRNA (PMID 35301059)
- [Cadmium Chloride results in increased abundance of Cadmium] which results in increased expression of ANKRD36C mRNA (PMID 35301059)
- [Cadmium Chloride results in increased abundance of Cadmium] which results in decreased expression of ANKRD40 mRNA (PMID 35301059)
- [Cadmium Chloride results in increased abundance of Cadmium] which results in increased expression of ANKRD44 mRNA (PMID 35301059)
- [Cadmium Chloride results in increased abundance of Cadmium] which results in decreased expression of ANKRD62 mRNA (PMID 35301059)
- [Cadmium Chloride results in increased abundance of Cadmium] which results in decreased expression of ANKRD7 mRNA (PMID 35301059)
- [Cadmium Chloride results in increased abundance of Cadmium] which results in increased expression of ANKRD7 mRNA (PMID 36602393)
- [Cadmium Chloride results in increased abundance of Cadmium] which results in increased expression of ANKRD9 mRNA (PMID 35301059)
- [Cadmium Chloride results in increased abundance of Cadmium] which results in decreased expression of ANO10 mRNA (PMID 35301059)
- 2-bromopalmitate inhibits the reaction [[Cadmium Chloride results in increased abundance of Cadmium] which results in increased palmitoylation of ANO6 protein] (PMID 38195004)
- [Cadmium Chloride results in increased abundance of Cadmium] which results in increased palmitoylation of ANO6 protein (PMID 38195004)
- 2-bromopalmitate inhibits the reaction [[Cadmium Chloride results in increased abundance of Cadmium] which results in increased palmitoylation of ANPEP protein] (PMID 38195004)
- [Cadmium Chloride results in increased abundance of Cadmium] which results in decreased expression of ANPEP mRNA (PMID 29741670)
- [Cadmium Chloride results in increased abundance of Cadmium] which results in increased palmitoylation of ANPEP protein (PMID 38195004)
- [Cadmium Chloride results in increased abundance of Cadmium] which results in decreased expression of ANTXR1 mRNA (PMID 35301059)
- [Cadmium Chloride results in increased abundance of Cadmium] which results in increased expression of ANXA1 mRNA (PMID 31738976)
- [Cadmium Chloride results in increased abundance of Cadmium] which results in increased expression of ANXA1 protein (PMID 33040242)
- 2-bromopalmitate inhibits the reaction [[Cadmium Chloride results in increased abundance of Cadmium] which results in increased palmitoylation of ANXA11 protein] (PMID 38195004)
- [Cadmium Chloride results in increased abundance of Cadmium] which results in increased palmitoylation of ANXA11 protein (PMID 38195004)
- [Cadmium Chloride results in increased abundance of Cadmium] which results in increased expression of ANXA7 mRNA (PMID 35301059)
- [Cadmium Chloride results in increased abundance of Cadmium] which results in increased expression of AOX1 mRNA (PMID 35301059)
- [Cadmium Chloride results in increased abundance of Cadmium] which results in decreased expression of AP1M2 mRNA (PMID 35301059)
- [Cadmium Chloride results in increased abundance of Cadmium] which results in increased expression of AP1S1 mRNA (PMID 35301059)
- 2-bromopalmitate inhibits the reaction [[Cadmium Chloride results in increased abundance of Cadmium] which results in increased palmitoylation of AP2S1 protein] (PMID 38195004)
- [Cadmium Chloride results in increased abundance of Cadmium] which results in increased expression of AP2S1 mRNA (PMID 35301059)
- [Cadmium Chloride results in increased abundance of Cadmium] which results in increased palmitoylation of AP2S1 protein (PMID 38195004)
- [Cadmium Chloride results in increased abundance of Cadmium] which results in increased expression of AP4B1 mRNA (PMID 35301059)
- [sodium arsenite co-treated with Cadmium Chloride co-treated with chromic oxide co-treated with chromous chloride co-treated with lead acetate] results in decreased expression of APBA1 mRNA (PMID 12634122)
- [Cadmium Chloride results in increased abundance of Cadmium] which results in decreased expression of APBB2 mRNA (PMID 35301059)
- [Cadmium Chloride results in increased abundance of Cadmium] which results in increased expression of APEH mRNA (PMID 35301059)
- [Cadmium Chloride results in increased abundance of Cadmium] which results in increased expression of API5 mRNA (PMID 35301059)
- [Cadmium Chloride results in increased abundance of Cadmium] which results in increased expression of APIP mRNA (PMID 35301059)
- [Cadmium Chloride results in increased abundance of Cadmium] which results in increased expression of APMAP mRNA (PMID 35301059)
- [Cadmium Chloride results in increased abundance of Cadmium] which results in decreased expression of APOA1 mRNA (PMID 36602393)
- [Cadmium Chloride results in increased abundance of Cadmium] which results in decreased expression of APOA2 mRNA (PMID 36602393)
- [Cadmium Chloride results in increased abundance of Cadmium] which results in decreased expression of APOB mRNA (PMID 36602393)
- [Cadmium Chloride results in increased abundance of Cadmium] which results in decreased expression of APOBEC3G mRNA (PMID 35301059)
- [Cadmium Chloride results in increased abundance of Cadmium] which results in decreased expression of APOC2 mRNA (PMID 35301059)
- [Cadmium Chloride results in increased abundance of Cadmium] which results in decreased expression of APOD mRNA (PMID 29741670)
- [Cadmium Chloride results in increased abundance of Cadmium] which results in decreased expression of APOH mRNA (PMID 36602393)
- [Cadmium Chloride results in increased abundance of Cadmium] which results in increased expression of APOL1 mRNA (PMID 35301059)
- [Cadmium Chloride results in increased abundance of Cadmium] which results in increased expression of APP mRNA (PMID 29741670)
- [Cadmium Chloride results in increased abundance of Cadmium] which results in increased expression of APPBP2 mRNA (PMID 35301059)
- [Cadmium Chloride results in increased abundance of Cadmium] which results in increased expression of APPL2 mRNA (PMID 35301059)
- [Cadmium Chloride results in increased abundance of Cadmium] which results in increased expression of APRT protein (PMID 33040242)
- AR mutant form inhibits the reaction [Cadmium Chloride results in increased expression of KLK3 mRNA] (PMID 25014244)
- AR mutant form inhibits the reaction [Cadmium Chloride results in increased expression of KLK3 protein] (PMID 25014244)
- bicalutamide inhibits the reaction [Cadmium Chloride results in decreased expression of AR mRNA] (PMID 11751618)
- bicalutamide inhibits the reaction [Cadmium Chloride results in decreased expression of AR protein] (PMID 11751618)
- Cadmium Chloride inhibits the reaction [Metribolone binds to AR protein] (PMID 11751618)
- [Cadmium Chloride results in increased abundance of Cadmium] which results in decreased expression of and results in increased phosphorylation of AR protein (PMID 30478740)
- [Cadmium Chloride results in increased abundance of Cadmium] which results in decreased expression of AR mRNA (PMID 30478740)
- [Cadmium Chloride results in increased abundance of Cadmium] which results in increased expression of AR protein (PMID 28176351)
- Cyproterone Acetate inhibits the reaction [Cadmium Chloride results in decreased expression of AR protein] (PMID 11751618)
- Flutamide inhibits the reaction [[Cadmium Chloride results in increased abundance of Cadmium] which results in increased expression of AR protein] (PMID 28176351)
- hydroxyflutamide inhibits the reaction [Cadmium Chloride binds to AR protein] (PMID 11751618)
- hydroxyflutamide inhibits the reaction [Cadmium Chloride results in decreased expression of AR mRNA] (PMID 11751618)
- hydroxyflutamide inhibits the reaction [Cadmium Chloride results in decreased expression of AR protein] (PMID 11751618)
- N-(4-methoxybenzyl)-N'-(5-nitro-1,3-thiazol-2-yl)urea inhibits the reaction [[Cadmium Chloride results in increased abundance of Cadmium] which results in increased phosphorylation of AR protein] (PMID 30478740)
- NCOA4 promotes the reaction [Cadmium Chloride results in increased activity of AR protein] (PMID 11751618)
- [Cadmium Chloride results in increased abundance of Cadmium] which results in decreased expression of AREG mRNA (PMID 35301059)
- [Cadmium Chloride results in increased abundance of Cadmium] which results in decreased expression of ARG1 mRNA (PMID 32917723)
- MitoTEMPO inhibits the reaction [[Cadmium Chloride results in increased abundance of Cadmium] which results in decreased expression of ARG1 mRNA] (PMID 32917723)
- PPARG protein inhibits the reaction [[Cadmium Chloride results in increased abundance of Cadmium] which results in decreased expression of ARG1 mRNA] (PMID 32917723)
- [Cadmium Chloride results in increased abundance of Cadmium] which results in increased expression of ARGLU1 mRNA (PMID 35301059)
- [Cadmium Chloride results in increased abundance of Cadmium] which results in decreased expression of ARHGAP1 mRNA (PMID 35301059)
- [Cadmium Chloride results in increased abundance of Cadmium] which results in decreased expression of ARHGAP11B mRNA (PMID 35301059)
- [Cadmium Chloride results in increased abundance of Cadmium] which results in increased expression of ARHGAP15 mRNA (PMID 35301059)
- [Cadmium Chloride results in increased abundance of Cadmium] which results in decreased expression of ARHGAP19 mRNA (PMID 35301059)
- [Cadmium Chloride results in increased abundance of Cadmium] which results in decreased expression of ARHGAP19-SLIT1 mRNA (PMID 35301059)
- [Cadmium Chloride results in increased abundance of Cadmium] which results in decreased expression of ARHGAP26 mRNA (PMID 35301059)
- [Cadmium Chloride results in increased abundance of Cadmium] which results in decreased expression of ARHGAP32 mRNA (PMID 35301059)
- [Cadmium Chloride results in increased abundance of Cadmium] which results in decreased expression of ARHGAP33 mRNA (PMID 35301059)
- [Cadmium Chloride results in increased abundance of Cadmium] which results in decreased expression of ARHGAP35 mRNA (PMID 35301059)
- [Cadmium Chloride results in increased abundance of Cadmium] which results in increased expression of ARHGAP42 mRNA (PMID 35301059)
- [Cadmium Chloride results in increased abundance of Cadmium] which results in increased expression of ARHGAP5 mRNA (PMID 35301059)
- [Cadmium Chloride results in increased abundance of Cadmium] which results in increased expression of ARHGDIB mRNA (PMID 31738976)
- [Cadmium Chloride results in increased abundance of Cadmium] which results in decreased expression of ARHGEF10 mRNA (PMID 35301059)
- [Cadmium Chloride results in increased abundance of Cadmium] which results in increased expression of ARHGEF18 mRNA (PMID 35301059)
- [Cadmium Chloride results in increased abundance of Cadmium] which results in decreased expression of ARHGEF19 mRNA (PMID 35301059)
- [Cadmium Chloride results in increased abundance of Cadmium] which results in decreased expression of ARHGEF38 mRNA (PMID 35301059)
- [Cadmium Chloride results in increased abundance of Cadmium] which results in decreased expression of ARHGEF9 mRNA (PMID 35301059)
- [Cadmium Chloride results in increased abundance of Cadmium] which results in decreased expression of ARID1A mRNA (PMID 35301059)
- [Cadmium Chloride results in increased abundance of Cadmium] which results in decreased expression of ARID5B mRNA (PMID 35301059)
- [Cadmium Chloride results in increased abundance of Cadmium] which results in increased expression of ARL14EP mRNA (PMID 35301059)
- [Cadmium Chloride results in increased abundance of Cadmium] which results in increased expression of ARL14EPL mRNA (PMID 31738976)
- [Cadmium Chloride results in increased abundance of Cadmium] which results in increased expression of ARL15 mRNA (PMID 35301059)
- [Cadmium Chloride results in increased abundance of Cadmium] which results in increased expression of ARL4A mRNA (PMID 35301059)
- [Cadmium Chloride results in increased abundance of Cadmium] which results in increased expression of ARL4D mRNA (PMID 35301059)
- ARL6 protein inhibits the reaction [[Cadmium Chloride results in increased abundance of Cadmium] which results in decreased expression of CTNNB1 protein] (PMID 32522577)
- ARL6 protein inhibits the reaction [[Cadmium Chloride results in increased abundance of Cadmium] which results in decreased expression of LEF1 protein] (PMID 32522577)
- ARL6 protein inhibits the reaction [[Cadmium Chloride results in increased abundance of Cadmium] which results in decreased expression of RUNX2 protein] (PMID 32522577)
- ARL6 protein inhibits the reaction [[Cadmium Chloride results in increased abundance of Cadmium] which results in decreased expression of TCF7 protein] (PMID 32522577)
- ARL6 protein inhibits the reaction [[Cadmium Chloride results in increased abundance of Cadmium] which results in decreased expression of WNT3A protein] (PMID 32522577)
- [Cadmium Chloride results in increased abundance of Cadmium] which results in decreased expression of ARL6 protein (PMID 32522577)
- [Cadmium Chloride results in increased abundance of Cadmium] which results in increased expression of ARL6 mRNA (PMID 35301059)
- [Cadmium Chloride results in increased abundance of Cadmium] which results in increased expression of ARL6IP1 mRNA (PMID 35301059)
- [Cadmium Chloride results in increased abundance of Cadmium] which results in decreased expression of ARMC3 mRNA (PMID 35301059)
- [Cadmium Chloride results in increased abundance of Cadmium] which results in increased expression of ARMCX4 mRNA (PMID 35301059)
- [Cadmium Chloride results in increased abundance of Cadmium] which results in increased expression of ARMCX5-GPRASP2 mRNA (PMID 35301059)
- ARNT protein affects the reaction [Cadmium Chloride results in increased expression of VEGFA mRNA] (PMID 28302721)
- [Cadmium Chloride results in increased abundance of Cadmium] which results in increased expression of ARPC1B mRNA (PMID 35301059)
- [Cadmium Chloride results in increased abundance of Cadmium] which results in increased expression of ARPP19 mRNA (PMID 35301059)
- [Cadmium Chloride results in increased abundance of Cadmium] which results in decreased expression of ARPP21 mRNA (PMID 35301059)
- [Cadmium Chloride results in increased abundance of Cadmium] which results in increased expression of ARRDC1-AS1 mRNA (PMID 35301059)
- [Cadmium Chloride results in increased abundance of Cadmium] which results in decreased expression of ARRDC2 mRNA (PMID 29741670)
- [Cadmium Chloride results in increased abundance of Cadmium] which results in increased expression of ARRDC4 mRNA (PMID 35301059)
- [Cadmium Chloride results in increased abundance of Cadmium] which results in decreased expression of ART1 mRNA (PMID 35301059)
- [Cadmium Chloride results in increased abundance of Cadmium] which results in decreased expression of ASAP1 mRNA (PMID 35301059)
- [Cadmium Chloride results in increased abundance of Cadmium] which results in decreased expression of ASB16-AS1 mRNA (PMID 35301059)
- [Cadmium Chloride results in increased abundance of Cadmium] which results in decreased expression of ASB4 mRNA (PMID 35301059)
- [Cadmium Chloride results in increased abundance of Cadmium] which results in decreased expression of ASB8 mRNA (PMID 35301059)
- [Cadmium Chloride results in increased abundance of Cadmium] which results in increased expression of ASCC1 mRNA (PMID 35301059)
- [Cadmium Chloride results in increased abundance of Cadmium] which results in increased expression of ASCC3 mRNA (PMID 35301059)
